Organism: Homo sapiens

Regulation collected from pathway and interaction resources:
- ATM (Serine-protein kinase ATM) acts on [this gene product] [SPIKE; PMID 17525332]
- FOXP3 (Forkhead box protein P3) regulates transcription of [this gene product] [HTRIdb; PMID 20554955]
- STAT6 (Signal transducer and activator of transcription 6) regulates transcription of [this gene product] [PAZAR; PMID 21828071]
- Binding partners, no direction known: CBX1 [HINT, Lit-BM-17; PMID 20231385, 35271311, 27705803]; CBX5 [HINT, HPRD, IntAct, Lit-BM-17; PMID 20231385, 20562864, 15502821, 32814053, 27705803]; DSN1 [HINT, HPRD, IntAct, Lit-BM-17; PMID 20231385, 23334297, 26496610, 27881301, 33961781, 37398436, 38459127, 15502821, 20404110, 26186194, 27705803]; KNL1 [HINT, Lit-BM-17; PMID 20231385, 21199919, 24530301, 26496610, 33961781, 38459127, 26186194]; MIS12 [HINT, HPRD, IntAct; PMID 26496610, 27881301, 33961781, 35271311, 37398436, 38459127, 15502821]; [this gene product] [HINT, HPRD; PMID 27881301, 15502821]

Intercellular roles and location: intracellular

Target: NSL1
Identifier: Q96IY1
Protein name: Kinetochore-associated protein NSL1 homolog